Reaction: S-adenosyl-L-homocysteine + a trans-delta20-39-hydroxy-40-methyl-C60:1-[acp] + H(+) = S-adenosyl-L-methionine + a cis-delta21-39-hydroxy-40-methyl-C59:1-[acp]
Mass and charge balanced.

The same reaction in each source database:
- MetaCyc: S-adenosyl-L-methionine + a cis-delta21-39-hydroxy-40-methyl-C59:1-[acp] => a trans-delta20-39-hydroxy-40-methyl-C60:1-[acp] + S-adenosyl-L-homocysteine + H+
- ModelSEED: S-Adenosyl-L-methionine + a cis-delta21-39-hydroxy-40-methyl-C59:1-[acp] = S-Adenosyl-homocysteine + H+ + a trans-delta20-39-hydroxy-40-methyl-C60:1-[acp]

Names: cis-delta21-39-hydroxy-40-methyl-C59:1-[acp] synthase
EC numbers: 2.1.1
Source identifiers: MetaCyc RXN1G-3660, ModelSEED rxn45540
MetaNetX MNXR123553
